Drug group: Botulinum toxin
KEGG drug group DG00772

## Class
- Musculo-skeletal system agent
- DG02029  Muscle relaxant
- DG01696  Peripherally-acting muscle relaxant
- DG03117  Nondepolarizing neuromuscular blocking agent

## Members
- D00783  Botulinum toxin type A (JAN)  <JP/US>
- D02735  RimabotulinumtoxinB (USAN); Botulinum toxin type B (JAN)  <US>
- D11405  PrabotulinumtoxinA (USAN)  <US>
- D08957  OnabotulinumtoxinA (USAN); EvabotulinumtoxinA (USAN)  <US>
- D09764  AbobotulinumtoxinA (USAN)
- D10012  Incobotulinumtoxin A (JAN/USAN)  <JP/US>
- D10921  DaxibotulinumtoxinA (USAN)
- D10949  LetibotulinumtoxinA (USAN)  <US>
- D10961  NivobotulinumtoxinA (USAN)
- D13185  TrenibotulinumtoxinE (JAN/USAN)

## Comment
- ATC code: M03AX01
